Candidate Homo sapiens genes, from OCR of the figure and alias matching: STAT3, ATF6, EIF2A

Caption: Schematic illustration of the potential pathway underlying the anticancer activity of CK in human HCC cells.
Paper: Compound K Induces Endoplasmic Reticulum Stress and Apoptosis in Human Liver Cancer Cells by Regulating STAT3. Xuan Zhang, et al. Molecules. 2018 Jun;23(6):1482. PMC6099685, F7
Pathway figure: The potential pathway underlying the anticancer activity of CK in human HCC cells
